Target: SLCO2B1
Organism: Homo sapiens
Identifier: O94956
Protein name: Solute carrier organic anion transporter family member 2B1

Regulation collected from pathway and interaction resources:
HNF1A (Hepatocyte nuclear factor 1-alpha) induces transcription of SLCO2B1 [ExTRI, NTNU.Curated; PMID 16489487]
Small molecules without a cited paper, each acts on SLCO2B1: 176870, 2733526 [CancerDrugsDB]

Intercellular roles and location: cell surface, plasma membrane, receptor, transmembrane, transporter